Indoprofen
Mus musculus, Comparative Toxicogenomics Database, MeSH D007216

Interactions in context:
- Indoprofen inhibits the reaction [HMGB1 protein affects the localization of RELA protein] (PMID 34755645)
- Indoprofen inhibits the reaction [HMGB1 protein results in increased phosphorylation of MAPK1 protein] (PMID 34755645)
- Indoprofen inhibits the reaction [HMGB1 protein results in increased phosphorylation of MAPK3 protein] (PMID 34755645)
- Indoprofen inhibits the reaction [HMGB1 protein results in increased phosphorylation of NFKBIA protein] (PMID 34755645)
